L-threonyl-[protein] + UTP = uridylyl-L-threonyl-[protein] + diphosphate
Rhea reaction RHEA:64608

Left side:
- L-threonyl-[protein]: GENERIC:11060; reactive part L-threonine residue (CHEBI:30013)
- UTP [UTP(4−)]: CHEBI:46398; formula C9H11N2O15P3, charge -4; SMILES O=c1ccn([C@@H]2O[C@H](COP(=O)([O-])OP(=O)([O-])OP(=O)([O-])[O-])[C@@H](O)[C@H]2O)c(=O)[nH]1
Right side:
- uridylyl-L-threonyl-[protein]: GENERIC:16636; reactive part uridylyl-L-threonine residue (CHEBI:156052)
- diphosphate [diphosphate(3−)]: CHEBI:33019; formula HO7P2, charge -3; SMILES O=P([O-])([O-])OP(=O)([O-])O
Reaction SMILES (left to right): *N[C@H](C(*)=O)[C@@H](C)O.O=C1C=CN([C@@H]2O[C@H](COP(=O)([O-])OP(=O)([O-])OP(=O)([O-])[O-])[C@@H](O)[C@H]2O)C(=O)N1>>*N[C@H](C(*)=O)[C@@H](C)OP(=O)([O-])OC[C@H]1O[C@@H](N2C=CC(=O)NC2=O)[C@H](O)[C@@H]1O.O=P([O-])([O-])OP(=O)([O-])O
Status: approved, chemically balanced.

Enzymes curated in Swiss-Prot (1 proteins, 1 organisms):
- Xanthomonas campestris pv. campestris (strain 8004): xopAC, Uridine 5'-monophosphate transferase (Q4UWF4; experimental; PMID:22504181, PMID:26355215)

Literature: PMID:22504181
